Organism: Fusarium decemcellulare NRRL 13412
Core enzymes: none

Genes, in cluster order
- fusB (FDECE_3662; KAF5010169.1): PLP-containing enzyme FusB
- fusA (FDECE_3663; KAF5010170.1): 2OG-Fe(II)-dependent dioxygenase FusA
- fusD (FDECE_3664; KAF5010171.1): cytochrome P450 monooxygenase FusD
- fusC (FDECE_3665; KAF5010172.1): acyltransferase FusC

References: PMID 38743881, doi:10.26434/chemrxiv-2024-vbxz9

The cluster makes fusarilin A (FunBGCs FBGC00697).